# D(-)-tartrate dehydratase
KEGG ortholog K22209
Symbol: tarD
EC: 4.2.1.81

Functional classification
KEGG Orthology (KO) > Not Included in Pathway or Brite > Unclassified: metabolism > Enzymes with EC numbers
Enzymes > 4. Lyases > 4.2  Carbon-oxygen lyases > 4.2.1  Hydro-lyases > 4.2.1.81  D(-)-tartrate dehydratase

Genes in model organisms
Pseudomonas aeruginosa PAO1: PA4041

Cross-references
COG: COG4948
GO: 0047808

References
Yew WS et al. Evolution of enzymatic activities in the enolase superfamily: D-tartrate dehydratase from Bradyrhizobium japonicum. Biochemistry 45:14598-608 (2006) PMID:17144653
